2,4,7-trimethyldibenzothiophene
Homo sapiens, Comparative Toxicogenomics Database, MeSH C000721062

2,4,7-trimethyldibenzothiophene results in increased expression of mRNA:
- ESR1, PROK1 (PMID 33314207)

Effects on cell and tissue processes:
- 2,4,7-trimethyldibenzothiophene affects placenta development, in Trophoblasts (PMID 33314207)
- 2,4,7-trimethyldibenzothiophene results in increased positive regulation of estradiol secretion, in Trophoblasts (PMID 33314207)
